# U3 small nucleolar RNA-associated protein 23
KEGG ortholog K14773
Symbol: UTP23

[Functional classification]
KEGG Orthology (KO) > Brite Hierarchies > Protein families: genetic information processing > Ribosome biogenesis
Ribosome biogenesis > Eukaryotic type > 90S particles > U3 small nucleolar RNA-associated proteins

[Genes in model organisms]
Homo sapiens (human): UTP23
Mus musculus (house mouse): Utp23
Drosophila melanogaster (fruit fly): CG17652
Caenorhabditis elegans (nematode): C34E10.10
Saccharomyces cerevisiae (budding yeast): UTP23
Arabidopsis thaliana (thale cress): MEE21
Rattus norvegicus (rat): Utp23
Danio rerio (zebrafish): utp23
Schizosaccharomyces pombe (fission yeast): utp23
Oryza sativa japonica (Japanese rice): 4329331

[References]
Bleichert F et al. The PINc domain protein Utp24, a putative nuclease, is required for the early cleavage steps in 18S rRNA maturation. Proc Natl Acad Sci U S A 103:9464-9 (2006) PMID:16769905
